Ortholog: hydrazine synthase subunit
KEGG ortholog K20934
EC: 1.7.2.7

[Reactions catalysed]
  Nitric oxide + Ammonia + 3 Ferrocytochrome c <=> Hydrazine + H2O + 3 Ferricytochrome c (R09799)

[Pathways]
  Nitrogen metabolism (map00910)
  Metabolic pathways (map01100)
  Microbial metabolism in diverse environments (map01120)
  Nitrogen cycle (map01310)

[Modules]
  Anammox, nitrite + ammonia => nitrogen (M00973)
  Nitrogen cycle (M01069)
